Antibiotic biosynthesis in Streptomyces olivaceus

Class: Antibiotic biosynthesis

Member: Tetracenomycin B2 monooxygenase-dioxygenase, gene elmG, UniProt Q9L4Y1, EC 1.14.13.200
  tetracenomycin B2 + 2 NADPH + 2 O2 + 2 H(+) => 8-demethyltetracenomycin C + 2 NADP(+) + H2O [RHEA:76467] PMID:11009387, PMID:11325225
  tetracenomycin A2 + 2 NADPH + 2 O2 + 2 H(+) = tetracenomycin C + 2 NADP(+) + H2O [RHEA:42820] PMID:11009387, PMID:11325225
  Cofactors: FAD
  Evidence for the pathway: experimental (PMID:11325225)
Member: Elloramycin glycosyltransferase ElmGT, gene elmGT, UniProt Q9F2F9, EC 2.4.1.331
  8-demethyltetracenomycin C + dTDP-beta-L-rhamnose = 8-demethyl-8-alpha-L-rhamnosyl-tetracenomycin C + dTDP + H(+) [RHEA:42848] PMID:11306350
  Evidence for the pathway: curator inference
Member: 8-demethyl-8-alpha-L-rhamnosyl tetracenomycin-C 2'-O-methyltransferase, gene elmMI, UniProt Q9AJU2, EC 2.1.1.305
  8-demethyl-8-alpha-L-rhamnosyl-tetracenomycin C + S-adenosyl-L-methionine = 8-demethyl-8-(2-O-methyl-alpha-L-rhamnosyl)-tetracenomycin C + S-adenosyl-L-homocysteine + H(+) [RHEA:41540] PMID:11376004
  Cofactors: Mg(2+)
  Evidence for the pathway: curator inference
Member: 8-demethyl-8-(2-methoxy-alpha-L-rhamnosyl)-tetracenomycin-C 3'-O-methyltransferase, gene elmMII, UniProt Q9AJU1, EC 2.1.1.306
  8-demethyl-8-(2-O-methyl-alpha-L-rhamnosyl)-tetracenomycin C + S-adenosyl-L-methionine = 8-demethyl-8-(2,3-di-O-methyl-alpha-L-rhamnosyl)-tetracenomycin C + S-adenosyl-L-homocysteine + H(+) [RHEA:41544] PMID:11376004
  Cofactors: Mg(2+)
  Evidence for the pathway: curator inference
Member: 8-demethyl-8-(2,3-dimethoxy-alpha-L-rhamnosyl)-tetracenomycin-C 4'-O-methyltransferase, gene elmMIII, UniProt Q9AJU0, EC 2.1.1.307
  8-demethyl-8-(2,3-di-O-methyl-alpha-L-rhamnosyl)-tetracenomycin C + S-adenosyl-L-methionine = 8-demethyl-8-(2,3,4-tri-O-methyl-alpha-L-rhamnosyl)-tetracenomycin C + S-adenosyl-L-homocysteine + H(+) [RHEA:41548] PMID:11376004
  Cofactors: Mg(2+)
  Function: O-methyltransferase involved in the biosynthesis of the permethylated L-rhamnose moiety of elloramycin, an antitumor polyketide. Mediates the methylation of the hydroxy groups at the 4'-position after the sugar moiety has been attached to the aglycon.
  Evidence for the pathway: curator inference
